Candidate Homo sapiens genes, from OCR of the figure and alias matching: NGF, NTRK1, MAP2K7, MAP2K1, MAP2K2, EPHB2, MAPK1, MAPK3, SKIC2, SPHK1, SPHK2, MBTPS1

Caption: Proposed model of AT2 receptor mediated neurite outgrowth. The figure summarizes the present and some past findings related to the role of Ang II AT2 receptors in the mechanism of neurite elongation. We explored the participation of three different pathways in the neurite outgrowth induced by Ang II or CGP42112A by using specific inhibitors of c-Src (PP2), MEK (UO126), TrkA (AG879) and SphK (SKI-II). Besides, we evaluated the phosphorylation and thus activation of c-Src. Once activated, c-Src may enhance neurite outgrowth either directly or through the transactivation of TrkA receptor (this work and [,]). Moreover, activation of SphK that increases S1P levels (this work and []) and induction of the MEK/ERK pathway are also important for neurite elongation (this work and [,]). The role of SHP-1 in the AT2 receptor signaling pathway is also displayed since it has been demonstrated by our group and others [,,].
Paper: Neurite outgrowth induced by stimulation of angiotensin II AT2 receptors in SH-SY5Y neuroblastoma cells involves c-Src activation. Helga M. Blanco, et al. Heliyon. 2023 May;9(5):e15656. PMC10151373, F7
Pathway figure: Neurite outgrowth induced by stimulation of angiotensin II AT2 receptors in SH-SY5Y neuroblastoma cells involves c-Src activation
